# Harderoheme III + Hydrogen peroxide <=> Heme + CO2 + 2 H2O
KEGG reaction R12455

[Equation]
Harderoheme III + Hydrogen peroxide <=> Heme + CO2 + 2 H2O

[Compounds]
- H2O (C00001, H2O)
- CO2 (C00011, CO2)
- Hydrogen peroxide (C00027, H2O2)
- Heme (C00032, C34H32FeN4O4)
- Harderoheme III (C22173, C35H34FeN4O6)

[Substrate-product pairs]
- Heme / Harderoheme III (RC03545)

[Enzymes]
- hydrogen peroxide-dependent heme synthase (EC 1.3.98.5)

[Comment]
- the second step of two-step reaction (see R11522, R12454+R12455)
